ammonia:ferredoxin oxidoreductase
KEGG reaction R00790

Equation:
Ammonia + 2 H2O + 6 Oxidized ferredoxin <=> Nitrite + 6 Reduced ferredoxin + 6 H+

Compounds:
* H2O (C00001, H2O)
* Ammonia (C00014, NH3)
* H+ (C00080, H)
* Nitrite (C00088, HNO2)
* Reduced ferredoxin (C00138)
* Oxidized ferredoxin (C00139)

Substrate-product pairs:
* Ammonia / Nitrite (RC00176)

Pathways:
* Nitrogen metabolism (map00910)
* Metabolic pathways (map01100)
* Microbial metabolism in diverse environments (map01120)
* Nitrogen cycle (map01310)

Modules:
* Assimilatory nitrate reduction, nitrate => ammonia (M00531)

Enzymes:
* ferredoxin---nitrite reductase (EC 1.7.7.1)

Orthologs:
* ferredoxin-nitrite reductase (nirA, K00366): Arabidopsis NIR1

Cross-references:
* RHEA: 18044
